# Slc4a11
Organism: Mus musculus
Protein name: Solute carrier family 4 member 11

Ligands in cell-cell communication lists:
- Col8a2 (Collagen alpha-2(VIII) chain): listed by ConnectomeDB2025, LIANA mouse consensus; inferred from the human pair; PMID 31691803
- Col8a1 (Collagen alpha-1(VIII) chain): listed by ConnectomeDB2025; inferred from the human pair; PMID 31691803